MetaCyc pathway: 3,8-divinyl-chlorophyllide a biosynthesis III (aerobic, light independent)

10 reactions in ModelSEED biochemistry, ordered through shared intermediates.

1. rxn02288 | Uroporphyrinogen-III carboxy-lyase | 4 H+ + UroporphyrinogenIII => 4 CO2 + CoproporphyrinogenIII | EC 4.1.1.37
2. rxn02303 | Coproporphyrinogen:oxygen oxidoreductase(decarboxylating) | O2 + 2 H+ + CoproporphyrinogenIII => 2 H2O + 2 CO2 + ProtoporphyrinogenIX | EC 1.3.3.3
3. rxn02304 | protoporphyrinogen-IX:oxygen oxidoreductase | 3 O2 + 2 ProtoporphyrinogenIX <=> 6 H2O + 2 Protoporphyrin | EC 1.3.3.4
4. rxn02733 | Magnesium-protoporphyrin IX chelatase | H2O + ATP + Mg + Protoporphyrin <=> ADP + Phosphate + 3 H+ + Mg-protoporphyrin IX | EC 6.6.1.1
5. rxn02959 | S-adenosyl-L-methionine:magnesium-protoporphyrin-IX O-methyltransferase | S-Adenosyl-L-methionine + Mg-protoporphyrin IX <=> S-Adenosyl-homocysteine + Mg-Protoporphyrin IX 13-monomethyl ester | EC 2.1.1.11
6. rxn04152 | magnesium-protoporphyrin-IX 13-monomethyl ester,NADPH:oxygen oxidoreductase (hydroxylating) | NADPH + O2 + H+ + Mg-Protoporphyrin IX 13-monomethyl ester => H2O + NADP + 13(1)-Hydroxy-Mg-protoporphyrin IX 13-monomethyl ester | EC 1.14.13.81
7. rxn04153 | magnesium-protoporphyrin-IX 13-monomethyl ester,NADPH:oxygen oxidoreductase (hydroxylating) | NADPH + O2 + H+ + 13(1)-Hydroxy-Mg-protoporphyrin IX 13-monomethyl ester => 2 H2O + NADP + 13(1)-Oxo-Mg-protoporphyrin IX 13-monomethyl ester | EC 1.14.13.81
8. rxn04154 | magnesium-protoporphyrin-IX 13-monomethyl ester,NADPH:oxygen oxidoreductase (hydroxylating) | NADPH + O2 + H+ + 13(1)-Oxo-Mg-protoporphyrin IX 13-monomethyl ester => 2 H2O + NADP + Divinylprotochlorophyllide | EC 1.14.13.81
9. rxn45223 | unnamed reaction | 2 ADP + 2 Phosphate + Divinyl chlorophyllide a + 2 Oxidized-ferredoxins <=> 2 H2O + 2 ATP + Divinylprotochlorophyllide + 2 Reduced-ferredoxins
10. rxn20627 | protoporphyrinogen oxidase | 3 O2 + ProtoporphyrinogenIX <=> 3 H2O2 + Protoporphyrin | EC 1.3.3.4

Classes: Chlorophyllide a Biosynthesis; Chlorophyll Biosynthesis; Porphyrin Compound Biosynthesis; Cofactor, Prosthetic Group, Electron Carrier, and Vitamin Biosynthesis